WormPaths: Caenorhabditis elegans metabolic pathway annotation and visualization
WormPaths: Caenorhabditis elegans metabolic pathway annotation and visualization. Melissa D Walker, et al. Genetics. 2021 Sep;219(1):iyab089. PMC8864737, F4

WormPaths maps provide additional reactions to metabolic pathways. (A) Ketone body metabolism map in KEGG. Green boxes indicate enzymes found in C. elegans. (B) Ketone body metabolism map in WormPaths.

Automatic matches of the figure's words to Caenorhabditis elegans gene names (unchecked): hach-1, hphd-1, F54C8.1, ech-9, ech-8, hacd-1, sur-5, C05C10.3, B0272.3, ech-3, ech-7, ech-6, ech-1.2, ech-1.1, T02G5.7, hmgs-1, kat-1
